Reaction: L-Serine <-> CO2 + Ethanolamine (SABIO-RK)

Arabidopsis thaliana: carboxy-lyases (EC 4.1.1), SDC (Q9MA74). Source: Plants synthesize ethanolamine by direct decarboxylation of serine using a pyridoxal phosphate enzyme (PMID 11461929).
  L-Serine => CO2 + Ethanolamine; cofactor Pyridoxal phosphate; recombinant; pH 7.2, 25 °C; Km(L-Serine) 0.01 to 0.012 M, concentration(L-Serine) 4.4e-05 to 5.9e-05 M, concentration(Pyridoxal phosphate) 0.0001 M, specific enz. activity 1.545e-06 ± 8.333e-08 mol s^-1 g^-1
  L-Serine => CO2 + Ethanolamine; cofactor Pyridoxal phosphate